Type: synthetic organic

Targets:
1. CCK1 receptor [Cckar] (antagonist; pIC50 6.9; rat; PMID 9022799)
2. CCK2 receptor [CCKBR] (antagonist; pKi 9.6; human; PMID 11738246)
3. CCK2 receptor [CCKBR] (antagonist, selective; pIC50 9.7; human; PMID 22607579, 9042983)

Ligand: YF-476